Relations of Homo sapiens 6-hydroxyluteolin in Comparative Toxicogenomics Database, through Pathway Commons

6-hydroxyluteolin is produced from scutellarein.